An enzyme

Reaction:
  (S)-8-oxocitronellyl enol + NAD(P)+ = (6E)-8-oxogeranial + NAD(P)H + H+

Reactions in KEGG:
  (6E)-8-Oxogeranial + NADH + H+ <=> (S)-8-Oxocitronellyl enol + NAD+ (R12517)
  (6E)-8-Oxogeranial + NADPH + H+ <=> (S)-8-Oxocitronellyl enol + NADP+ (R12518)

Substrates:
  (S)-8-oxocitronellyl enol; NAD+; NADP+

Products:
  (6E)-8-oxogeranial; NADH; NADPH; H+

Pathways:
  Monoterpenoid biosynthesis (map00902)
  Metabolic pathways (map01100)
  Biosynthesis of secondary metabolites (map01110)

The enzyme described above: (S)-8-oxocitronellyl enol synthase
EC 1.3.1.122
Class: Oxidoreductases > Acting on the CH-CH group of donors > With NAD+ or NADP+ as acceptor
Systematic name: (S)-8-oxocitronellyl enol:NAD(P)+ oxidoreductase
Also called: CrISY; 8-oxogeranial:NAD(P)+ oxidoreductase (cyclizing, cis-trans-nepetalactol forming); iridoid synthase (incorrect)

Comment:
  Isolated from the plants Catharanthus roseus, Olea europaea (common olive), and several Nepeta species. The enzyme reduces 8-oxogeranial, generating an unstable product that is subsequently cyclized into several possible products, either non-enzymically or by dedicated cyclases. The products, known as iridoids, are involved in the biosynthesis of many indole alkaloids. cf. EC 1.3.1.123, 7-epi-iridoid synthase.

Orthologs:
  (S)-8-oxocitronellyl enol synthase (CrISY, K20144)

History:
  EC 1.3.1.122 created 2013 as EC 1.3.1.99, part transferred 2019 to EC 1.3.1.122

References:
  Geu-Flores F et al. An alternative route to cyclic terpenes by reductive cyclization in iridoid biosynthesis. Nature 492:138-42 (2012) PMID:23172143
  Hu Y et al. Structures of Iridoid Synthase from Cantharanthus roseus with Bound NAD(+) , NADPH, or NAD(+) /10-Oxogeranial: Reaction Mechanisms. Angew Chem Int Ed Engl 54:15478-15482 (2015) PMID:26768532
  Alagna F et al. Identification and Characterization of the Iridoid Synthase Involved in Oleuropein Biosynthesis in Olive (Olea europaea) Fruits. J Biol Chem 291:5542-54 (2016) PMID:26709230
  Qin L et al. Structure of iridoid synthase in complex with NADP(+)/8-oxogeranial reveals the structural basis of its substrate specificity. J Struct Biol 194:224-30 (2016) PMID:26868105
  Sherden NH et al. Identification of iridoid synthases from Nepeta species: Iridoid cyclization does not determine nepetalactone stereochemistry. Phytochemistry 145:48-56 (2018) PMID:29091815
  Lichman BR et al. Uncoupled activation and cyclization in catmint reductive terpenoid biosynthesis. Nat Chem Biol 15:71-79 (2019) PMID:30531909
  Lichman BR et al. Biocatalytic Strategies towards [4+2] Cycloadditions. Chemistry 25:6864-6877 (2019) PMID:30664302
